Curated chemical-gene interactions, Comparative Toxicogenomics Database (part 1 of 18)
Organism: Homo sapiens

The compound results in decreased expression of mRNA:
- A2M, AAAS, AADAT, AAR2, LMTK1, ABCA5, ABCA6, ABCA7, ABCA8, ABCA9, ABCB10, ABCB7, ABCB9, ABCC10, ABCC4, ABCC6, ABCC9, ABCD1, ABCE1, ABHD13, ABHD14A, ABHD14A-ACY1, ABHD14B, ABHD15, ABHD17B, ABHD18, ABHD5, ABHD6, ABI1, ABI3BP, ABITRAM, ABL2, ABLIM1, ABLIM3, ABR, ABRA, ABRAXAS2, ABTB2, ACAA2, ACACA, ACAD10, ACAD9, ACADM, ACAT1, ACBD5, ACD, ACE2, ACER3, ACO1, ACO2, ACOT11, ACOT13, ACOT8, ACOX2, ACP2, ACP3, ACP5, ACP6, ACSF2, ACSF3, ACSL1, ACSL4, ACSL5, ACSM3, ACSS2, ACSS3, ACTA2, ACTR1A, ACTR8, ACVR2A, ACYP2, ADA, ADA2, ADAM10, ADAM12, ADAM32, ADAMTS10, ADAMTS14, ADAMTS2, ADAMTS3, ADAMTS4, ADAMTS9, ADAMTS9-AS2, ADAMTSL1, ADAMTSL2, ADAMTSL3, ADAMTSL5, ADAR, ADAT1, ADCK1, ADCK2, ADCY1, ADCY4, ADCY7, ADD2, ADGRA2, ADGRA3, ADGRD1, ADGRF5, ADGRG1, ADGRG2, ADGRL2, ADGRL3, ADGRL4, ADHFE1, ADNP, ADO, ADORA1, ADPGK, ADPRH, ADPRHL1, ADRA1A, ADRB1, ADSL, ADSS1, AFAP1L1, AFAP1L2, AFF1, AFF3, AFF4, AFMID, AFP, AFTPH, AGAP6, AGFG2, AGK, AGO2, AGO4, AGPAT3, AGPAT4, AGTPBP1, AHCYL2, AHDC1, AHI1, AHSG, AIDA, AIMP1, AK2, AK3, AK4, AKAP1, AKAP10, AKAP13, AKAP19, AKAP6, AKAP8, AKIRIN1, AKIRIN2, AKNA, AKR1C2 (PMID 29803840)
- AKR1C3, AKT1, ALAS1, ALB, ALDH1A2, ALDH1L2, ALDH3A2, ALDH3B1, ALDH4A1, ALDH5A1, ALDH9A1, ALG1, ALG12, ALG13, ALG8, ALG9, ALKBH1, ALKBH6, ALPK1, ALPK2, ALPK3, ALS2CL, AMD1, AMDHD2, AMFR, AMIGO1, AMIGO2, AMMECR1, AMMECR1L, AMOT, AMOTL1, AMPD3, ANAPC1, ANAPC13, ANAPC15, ANAPC16, ANGEL1, ANGPT1, ANGPTL1, ANGPTL2, ANKEF1, ANKFY1, ANKHD1-EIF4EBP3, ANKIB1, ANKRD13B, ANKRD13D, ANKRD17, ANKRD2, ANKRD26, ANKRD28, ANKRD33B, ANKRD34C, ANKRD39, ANKRD40, ANKRD49, ANKRD54, ANKRD9, ANKS6, ANKZF1, ANLN, ANO1, ANO2, ANO5, ANO6, ANO8, ANP32A, ANP32B, ANP32E, ANTXR1, ANXA1, AOC3, APBA2, APBA3, APBB2, APCDD1L, APEH, APEX1, APEX2, APH1A, API5, APLF, APOA1, APOB, APOD, APOL3, APP, APPBP2, APPL1, APPL2, AQP7, AQR, AR, ARAP1, ARAP2, ARAP3, ARB2A, ARCN1, AREG, ARF3, ARF5, ARF6, ARFGAP1, ARHGAP1, ARHGAP10, ARHGAP17, ARHGAP18, ARHGAP26, ARHGAP27, ARHGAP29, ARHGAP31, ARHGAP32, ARHGAP4, ARHGAP44, ARHGAP5, ARHGAP6, ARHGDIB, ARHGEF1, ARHGEF10L, ARHGEF15, ARHGEF18, ARHGEF25, ARHGEF3, ARHGEF7, ARHGEF9, ARID1B, ARID2, ARID3A, ARID3B, ARID4A, ARID5B, ARIH1, ARK2N, ARL10, ARL15, ARL16, ARL17A, ARL5A, ARL5B, ARL8A, ARL8B, ARMC7, ARMC8, ARMCX5, ARMCX6, ARMH3, ARMH4, ARNT, ARNT2, ARPC2, ARPC3 (PMID 29803840)
- ARPIN, ARPIN-AP3S2, ARPP19, ARRB1, ARRDC1, ARRDC3, ARRDC4, ARSB, ARSD, ARSG, ARSJ, ART3, ARV1, ASAH2, ASAH2B, ASAP3, ASB11, ASB14, ASB15, ASB16-AS1, ASB18, ASB6, ASB8, ASCC2, ASF1A, ASH1L, ASH2L, ASPM, ASPN, ASXL3, ATAD2, ATAD2B, ATAT1, ATE1, ATF2, ATF3, ATF6, ATF7, ATF7IP, ATF7IP2, ATG14, ATG16L1, ATG2A, ATG2B, ATG4B, ATG5, ATG7, ATIC, ATL2, ATMIN, ATN1, ATOH8, ATOSB, ATP10D, ATP11A, ATP11B, ATP11C, ATP13A1, ATP13A2, ATP1A3, ATP1B1, ATP2A2, ATP2B4, ATP5F1A, ATP5F1B, ATP5F1D, ATP5IF1, ATP5PD, ATP5PF, ATP6V0C, ATP6V0E1, ATP6V0E2, ATP6V1A, ATP6V1C1, ATP6V1G2, ATP7B, ATP8A1, ATP8B1, ATPAF1, ATPAF2, ATRNL1, ATRX, ATXN2, ATXN3, ATXN7, ATXN7L1, AURKB, AUTS2, AZI2, AZIN2, B2M, B3GALNT1, B3GALT2, B3GALT6, B3GLCT, B3GNT2, B3GNT5, B3GNT7, B3GNT9, B4GALT2, B4GALT3, B4GALT5, B9D1, BAALC, BACE2, BACH2, BAD, BAG4, BAHD1, BANCR, BANP, BAP1, BASP1, BATF2, BAZ1A, BBOF1, BBS1, BBS10, BBS2, BBS5, BBX, BCAM, BCAP29, BCAR1, BCAR3, BCAS3, BCAS4, BCAT1, BCAT2, BCKDHB, BCKDK, BCL10, BCL2A1, BCL3, BCL6, BCL7A, BCL7C, BCL9, BCLAF1, BCOR, BDH1, BDH2, BDKRB2, BDNF, BDNF-AS, BEND3, BEND7, BFAR, BHLHE40, BHLHE41 (PMID 29803840)
- BICC1, BLMH, BLOC1S3, BLOC1S5-TXNDC5, BLTP2, BLTP3A, BMAL1, BMAL2, BMERB1, BMP6, BNC2, BNIP3L, BNIP5, BOC, BOLA3, BOP1, BPHL, BPNT2, BPTF, BRAT1, BRD10, BRD2, BRD4, BRI3BP, BRINP3, BRMS1, BROX, BRPF1, BRPF3, BRSK1, BSN, BST2, BTAF1, BTBD1, BTBD19, BTBD9, BTD, BTG3, BTN2A2, BTN3A1, BTN3A2, BTN3A3, BTNL9, BUB1, BUB1B, BUD13, BZW2, C10orf71, C10orf88, C11orf71, C12orf43, C12orf76, C14orf132, PRMT2IP, C18orf32, C1orf105, C1orf159, C1orf21, C1orf216, C1QTNF1, C1QTNF3-AMACR, C1QTNF5, C1QTNF6, C1R, C1S, C21orf91, C22orf39, C2CD2L, C2CD3, C2CD4A, C2orf42, TSLIG2, C3, C3orf18, C3orf38, C3orf52, C3orf62, C4A, C4orf46, C5orf15, C5orf22, C6, C6orf62, C8orf33, C8orf48, C8orf58, C9orf72, C9orf85, CA11, CA13, CAAP1, CAB39, CABIN1, CABLES2, CACHD1, CACNA1C, CACNA1H, CACNB1, CACNB2, CACNB3, CACUL1, CALCOCO2, CALCRL, CALHM5, CALU, CAMK1D, CAMK2B, CAMK2D, CAMK2G, CAMKK2, CAMTA1, CAMTA2, CAND2, CANX, CAP2, CAPN10, CAPN15, CAPN3, CAPN5, CAPN7, CAPNS1, CAPRIN1, CARD6, CARD8, CARHSP1, CARM1, CARNMT1, CARNS1, CARS2, CASD1, CASKIN2, CASP10, CASP8AP2, CASQ1, CAST, CASTOR2, CASZ1, CAVIN2, CAVIN3, CBFA2T2, CBFB, CBL, CBLB, CBLL1, CBR4, CBX1, CBX3, CBX4, CBX5, CBX7 (PMID 29803840)
- CC2D1A, CCAR2, CCDC102B, CCDC106, CCDC117, CCDC127, CCDC14, CCDC141, CCDC152, CCDC174, CCDC28B, CCDC50, CCDC6, CCDC66, CCDC69, CCDC74A, CCDC8, CCDC85C, CCDC86, CCDC88A, CCDC9, CCDC92, CCDC93, CCDC97, CCL11, CCL2, CCL21, CCL3L3, CCL4L2, CCL5, CCL7, CCL8, CCM2, CCN4, CCNB1IP1, CCND2, CCNG1, CCNH, CCNI, CCNJL, CCNT1, CCNY, CCSER2, CCT2, CCZ1, CD164, CD200, CD274, CD276, CD302, CD34, CD36, CD40, CD44, CD47, CD55, CD58, CD59, CD70, CD74, CD82, CD93, CD99L2, CDAN1, CDC14A, CDC14B, CDC16, CDC20, CDC23, CDC25B, CDC27, CDC40, CDC42BPA, CDC42EP2, CDC42EP3, CDC7, CDC73, CDCA3, CDCP1, CDH11, CDH13, CDH19, CDH2, CDH23, CDH5, CDIN1, CDK12, CDK13, CDK18, CDK19, CDK20, CDK5RAP1, CDK6, CDK8, CDK9, CDKAL1, CDKL5, CDKN2B, CDON, CDPF1, CDR2L, CDS1, CEBPD, CEBPZOS, CECR2, CELA2A, CELF1, CELF2, CELSR1, CELSR3, CENPBD2P, CENPC, CENPF, CENPO, CENPV, CEP104, CEP120, CEP192, CEP20, CEP295, CEP41, CEP57, CEP57L1, CEP63, CEP85, CEP89, CEP95, CEP97, CERCAM, CERKL, CERS4, CERS6, CERT1, CES4A, CETN2, CFAP61, CFAP68, CFAP97, CFB, CFH, CFHR1, CFI, CFL2, CGNL1, CHAC2, CHAMP1, CHCHD2, CHCHD3, CHCHD4, CHCHD5 (PMID 29803840)
- CHCHD7, CHD1, CHD4, CHD7, CHD9, CHI3L1, CHIC1, CHKB-CPT1B, CHM, CHMP3, CHN1, CHN2, CHP1, CHRAC1, CHRDL2, CHRFAM7A, CHRM2, CHRNA3, CHRNA7, CHRNB1, CHST11, CHST14, CHST15, CHST2, CHST3, CHSY1, CHSY3, CHUK, CHURC1-FNTB, CIART, CIC, CILK1, CILP, CIMAP1B, CIMAP3, CINP, CIPC, CISD2, CISH, CITED1, CIZ1, CKAP2, CKB, CKMT2, CKS1B, CLASP2, CLASRP, CLCC1, CLCN4, CLCN5, CLCN6, CLCN7, CLDN12, CLDN14, CLDND1, CLEC3B, CLIC5, CLIP2, CLK3, CLK4, CLMN, CLMP, CLN3, CLN5, CLNS1A, CLOCK, CLPB, CLPP, CLSTN2, IFT38, CLUH, CMC1, CMIP, CMKLR1, CMPK2, CMTM4, CMTM5, CMTM7, CMYA5, CNIH1, CNKSR3, CNNM2, CNNM4, CNOT1, CNOT10, CNOT11, CNOT4, CNOT8, CNOT9, CNP, CNPY2, CNPY4, CNTLN, CNTNAP1, CNTROB, COBL, COBLL1, COG1, COG3, COG5, COG7, COG8, COL13A1, COL15A1, COL1A1, COL1A2, COL22A1, COL24A1, COL27A1, COL3A1, COL4A2, COL4A4, COL5A1, COL5A3, COL6A2, COL6A3, COL8A1, COLEC12, COLQ, COMMD2, COMMD5, COMMD9, COPS4, COPS7A, COPS7B, COPS8, COQ10A, COQ4, COQ6, COQ8B, CORO7-PAM16, COTL1, MT-CO1, COX10, COX15, COX18, MT-CO3, COX7A1, COXFA4, CP, CPD, CPEB2, CPEB3, CPED1, CPLANE1, CPNE1, CPNE2, CPNE5, CPOX, CPQ (PMID 29803840)
- CPS1, CPT2, CPTP, CPXM1, CPXM2, CRACR2B, CRAMP1, CRCP, CREB3, CREB3L1, CREB5, CREBL2, CREBRF, CREG1, CRELD1, CRHBP, CRIPT, CRISPLD1, CRISPLD2, CRLS1, CRTAP, CRTC1, CRTC2, CRY2, CRYAB, CRYZL1, CS, CSF1R, CSF2, CSF3, CSK, CSNK1G2, CSNK1G3, CSNK2A2, CSPP1, CSRNP1, CSRNP2, CSRNP3, CST2, CSTB, CSTF1, CSTF2T, CSTPP1, CTBS, CTC1, CTDSPL2, CTHRC1, CTIF, CTNNA3, CTNS, CTSB, CTSF, CTSH, CTSK, CTSO, CTSS, CTTNBP2NL, CTU2, CUL9, CWF19L1, CX3CL1, CX3CR1, CXCL1, CXCL10, CXCL2, CXCL3, CXCL5, CXCL9, CXXC1, CYB561, CYB561A3, CYB5D1, CYB5D2, CYB5R4, CYC1, CYGB, CYP1B1, CYP26B1, CYP2J2, CYP2U1, CYP4V2, CYSLTR2, MT-CYB, CYTH1, CYTH2, DAB2, DACT1, DACT3, DANCR, DAPK2, DARS1, DARS2, DAXX, DAZAP1, DBF4B, DCAF10, DCAF12, DCAF17, DCAF4, DCAF5, DCAF8, DCAKD, DCBLD2, DCK, DCLK1, DCLRE1B, DCP1A, DCPH1, DCPS, DCTN4, DCTN5, DCTN6, DCTPP1, DCUN1D2, DCXR, DDA1, DDAH1, DDAH2, DDB1, DDHD1, DDHD2, DDIT3, DDR2, DDX27, DDX39B, DDX49, DDX54, DDX59, DDX6, DDX60, DDX60L, DEAF1, DEDD, DEK, DELE1, DENND10, DENND11, DENND1A, DENND1B, DENND2A, DENND2B, DENND4B, DENND5A, DENND6B, DEPDC1, DERL1, DGAT1, DGKG, DGKZ, DGLUCY (PMID 29803840)
- DHDDS, DHFR, DHRS4, DHRS4-AS1, DHRS7B, DHRS9, DHRSX, DHX29, DHX35, DHX36, DHX37, DHX38, DHX58, DICER1, DIMT1, DIPK1A, DIPK2A, DIPK2B, DIRAS1, DIS3L, DIS3L2, DISC1, DISP1, DLAT, DLC1, DLD, DLG1, DLG4, DLGAP4, DLGAP5, DMAC2L, DMAP1, DMPK, DMTN, DMXL1, DMXL2, DNAAF3, DNAAF9, DNAJA4, DNAJB1, DNAJB5, DNAJC12, DNAJC14, DNAJC16, DNAJC19, DNAJC27, DNAJC5, DNAJC6, DNAL4, DNALI1, DNASE1L1, DNASE2, DNM1, DNM2, DNPEP, DNTTIP2, DOCK10, DOCK4, DOCK5, DOCK6, DOCK8, DOCK9, DOK1, DOLK, DOLPP1, DONSON, DOP1A, DPAGT1, DPF3, DPH1, DPP4, DPP9, DPY19L2, DPY30, DPYSL2, DPYSL3, DRC8, DRC9, DROSHA, DRP2, DSC2, DTD1, DTL, DTNA, DTWD2, DTX2P1-UPK3BP1-PMS2P11, DTX3L, DTX4, DUBR, DUS2, DUS4L, DUSP11, DUSP18, DUSP6, DUSP7, DVL1, DXO, DYM, DYNC1I1, DYNC2H1, DYNC2I2, DYNLT1, DYRK4, DYSF, E2F3, E2F4, E2F7, E2F8, EAF1, EAPP, EBF1, EBF2, EBF3, EBI3, EBNA1BP2, ECE1, ECH1, ECHDC1, ECHDC2, ECM2, ECSCR, ECT2, EDA, EDC3, EDIL3, EEA1, EEF2K, EEFSEC, EFEMP1, EFEMP2, EFHC1, EFHD2, EFNA1, EFNA4, EFNA5, EFTUD2, EGF, EGFLAM, EGFR, EGLN3, EGR2, EHBP1, EHBP1L1, EHMT2, EID2, EIF1AD, EIF1B, EIF2A, EIF2AK1, EIF2AK2 (PMID 29803840)
- EIF2B2, EIF2B4, EIF2S3B, EIF3B, EIF3E, EIF4E, EIF4EBP2, EIF4G1, EIF4G2, EIF4G3, EIF5A2, EIF5AL1, ELF2, ELF3, ELF4, ELFN1, ELK3, ELK4, ELL, ELMOD3, ELN, ELOVL2, ELP2, ELP3, ELP4, ELP5, EMBP1, EMC10, EMC4, EMC6, EMILIN1, EML1, EML3, EML4, EMP1, EMP2, EMP3, EMSY, ENAM, ENDOD1, ENDOG, ENO2, ENOSF1, ENOX1, ENOX2, ENPP4, ENTPD4, ENTPD5, ENTPD6, ENTPD7, ENTR1, ENTREP1, ENY2, EOLA1, EPAS1, EPB41L1, EPB41L2, EPC2, EPHA3, EPHA4, EPHA7, EPHB3, EPHX2, EPM2A, EPN2, EPOR, EPS15L1, EPS8, ERAP2, ERBB4, ERBIN, ERCC2, ERCC3, ERCC4, ERCC6, EREG, ERF, ERFE, ERG28, ERGIC2, ERH, ERLIN1, ERMAP, ERO1A, ERO1B, ERRFI1, ERV3-1, ERVK3-1, ESAM, ESRRG, ETFA, ETFB, ETFDH, ETFRF1, ETHE1, ETNK2, ETS1, ETV1, ETV3, ETV4, ETV6, EVA1A, EVA1B, EVA1C, EVC, EVL, EWSR1, EXD2, EXD3, EXOC4, EXOC5, EXOC6, EXOC6B, EXOC8, EXOG, EXOSC2, EXOSC6, EXOSC8, EXT2, EXTL1, EXTL2, EYA1, EYA3, EYA4, EZH1, F11R, F13A1, F2RL1, F2RL2, F3, F8, F8A1, F8A3, FAF2, FAM107A, FAM114A1, FAM114A2, FAM117A, FAM117B, SIRAL2, SIRAL1, FAM120A, FAM120A2P, FAM120AOS, FAM124A, TIMCC, FAM13A, FAM149B1, FAM169A, ZBED8L (PMID 29803840)
- FAM20A, FAM20B, FAM220A, FAM222A, FAM222B, FAM234A, FAM241A, FAM43A, FAM53B, FAM76A, SACK1D, FAM86B1, FAM86C1P, TSLIG3A, FAN1, FANCI, FANCL, FAR1, FARP1, FARP2, FARSA, FARSB, FAT4, FAXDC2, FBH1, FBL, FBLN1, FBLN5, FBRS, FBXL2, FBXL20, FBXO10, FBXO25, FBXO3, FBXO31, FBXO36, FBXO38, FBXO40, FBXO42, FBXO5, FBXO6, FCF1, FCHO2, FCHSD2, FCMR, FCRLA, FECH, FERMT2, FERRY3, FEZ1, FGD6, FGF12, FGF18, FGF2, FGFR1, FGFRL1, FGL2, FHIP1A, FHIP1B, FHIP2B, FHL1, FHOD3, FIBP, FIG4, FILIP1, FILIP1L, FIP1L1, FITM2, FKBP10, FKBP14, FKBP15, FKBP1A, FKBP5, FKBP7, FKRP, FKTN, FLACC1, FLCN, FLI1, FLII, FLOT1, FLOT2, FLT1, FLVCR1, FLVCR2, FMO2, FMO4, FNBP1, FNBP4, FNDC1, FNDC10, FNDC3A, FNDC3B, FNDC4, FNDC5, FNIP2, FNTA, FNTB, FOCAD, FOSL2, FOXC1, FOXC2, FOXJ2, FOXJ3, FOXK2, FOXN2, FOXN3, FOXO3, FOXO4, FOXP1, FOXP4, FOXRED1, FOXRED2, FOXS1, FPGS, FPGT-TNNI3K, FPR3, FRA10AC1, FRG1, FRK, FRMD3, FRMD4A, FRMD4B, FRMD5, FRMD6, FRMD8, FRMPD1, FRS2, FRY, FRYL, FSD2, FST, FTX, FUBP1, FUCA1, FUNDC2, FUT8, FXN, FXYD6, FYN, FZD5, G2E3, GAB1, GAB2, GAB3, GABARAP, GABBR1, GABRA4, GABRB2, GABRB3 (PMID 29803840)
- GADD45B, GAK, GALM, GALNT10, GALNT11, GALNT14, GALNT16, GALNT17, GALNT2, GALNT6, GALT, GAN, GANC, GAREM1, GARRE1, GAS2L1, GAS2L3, GAS7, GASK1B, GATA2, GATA4, GATA5, GATAD1, GATAD2A, GATAD2B, GATB, GATC, GATD1, GATM, GBA1, GBP1, GBP2, GBP3, GBP4, GBP5, GCAT, GCNT2, GDAP2, GDF1, GDF11, GDF2, GDI2, GDPGP1, GEM, GEMIN4, GEMIN5, GEMIN8, GET3, GFOD3P, GFPT2, GFUS, GGA1, GGA3, GGCX, GGT1, GGT5, GGT7, GHR, GIMAP1-GIMAP5, GIMAP4, GIMAP6, GIMAP8, GINS2, GIPC3, GIT1, GJA1, GJA3, GJA4, GK5, GLA, GLB1, GLB1L, GLCE, GLDN, GLG1, GLIS3, GLOD4, GLRB, GLT8D2, GLTP, GLUL, GMEB1, GMEB2, GMFB, GMIP, GMPR2, GNA11, GNA12, GNAI2, GNB1, GNB4, GNE, GNG2, GNG7, GNL1, GNL3L, GOLGA1, GOLGA2P7, GOLGA7, GOLM2, GOLPH3, GON4L, GORASP1, GORASP2, GOSR1, GOSR2, GOT1, GPATCH2, GPATCH8, GPBP1, GPBP1L1, GPC4, GPC6, GPD1L, GPHN, GPN1, GPNMB, GPR137B, GPR157, GPR161, GPR180, GPR183, GPR22, GPR27, GPR63, GPR75-ASB3, GPHRB, GPRC5B, GPSM1, GPT2, GPX3, GRAMD1A, GRAMD2B, GRAMD4, GRB10, GREB1, GREB1L, GREM1, GREM2, GRIK2, GRIN2A, GRK2, GRK3, GRK6, GRM1, GRPEL1, GRPEL2, GRSF1, GRWD1, GSAP (PMID 29803840)
- GSDME, GSE1, GSPT1, GSTA4, GSTCD, GSTM2, GSTM3, GTF2H1, GTF2H2, GTF2H2C, GTF2H5, GTF2IP1, GTF2IP4, GTF2IRD1, GTF3C6, GTPBP1, GTPBP2, GUCD1, GUCY1A1, GUCY1B1, GUF1, GUSB, GXYLT2, GYPC, H19, H2AC14, H2AC16, H2AX, H2BC12, H2BC17, H2BC5, H2BC6, H2BC7, H2BC9, H3C1, H3C8, H4C4, HACD2, HACD4, HADH, HADHB, HAND1, HAND2, HAND2-AS1, HAS2, HAUS2, HAUS4, HAUS5, HAUS6, HBA1, HBA2, HBEGF, HBP1, HCFC1, HCFC2, HCN1, HCN4, HCP5, HDAC1, HDAC2, HDAC3, HDAC9, HDDC2, HDGF, HDHD3, HDHD5, HDLBP, HDX, HEATR5A, HEATR5B, HEATR6, HECTD2, HECTD3, HECW2, HEG1, HEIH, HELQ, HELZ2, HEMK2, HERC2, HERC2P3, HERC4, HERC6, HEXB, HEY1, HEY2, HEYL, HGF, HGH1, HGS, HHATL, HIBADH, HIC1, HIC2, HIF1A, HIF3A, HIGD1A, HIPK2, HIPK3, HIVEP1, HIVEP2, HJV, HLA-A, HLA-B, HLA-DPA1, HLA-DRA, HLA-E, HLF, HLX, HMBOX1, HMCN2, HMG20A, HMGA2, HMGN2, HMGN4, HMGXB3, HMGXB4, HMMR, HMOX1, HNRNPA0, HNRNPA1L2, HNRNPA3, HNRNPC, HNRNPL, HOMER2, HOMER3, HPCAL1, HPR, HPS1, HPS3, HPS4, HR, HRH1, HRH2, HROB, HS2ST1, HS3ST3B1, HS6ST1, HSD11B1, HSD17B11, HSD17B12, HSD3B2, HSD3B7, HSDL1, HSF1, HSF2, HSPA12A, HSPA13, HSPA2, HSPB3 (PMID 29803840)
- HSPB6, HSPB8, HSPBAP1, HSPBP1, HTRA3, HUNK, HYAL1, HYAL2, HYCC2, HYDIN, IAH1, ICA1, ICA1L, ICAM1, ICE2, ID4, IDH1, IDH3A, IER3, IFI16, IFI27, IFI35, IFI44L, IFI6, IFIH1, IFIT1, IFIT2, IFIT3, IFITM1, IFITM10, IFNAR1, IFNGR1, IFNGR2, IFT122, IFT27, IFT46, IFT52, IFT57, IFT80, IFTAP, IGF1, IGF1R, IGF2, IGF2BP3, IGIP, IGSF1, IGSF3, IGSF8, IGSF9B, IKBKE, IKZF5, IL11, IL13RA1, IL15RA, IL17RA, IL17RC, IL17RD, IL18BP, IL1A, IL1B, IL1R1, IL23A, IL24, IL27RA, IL32, IL33, IL36RN, IL6, IL6R, IL6ST, IL7R, ILDR2, IMP3, IMPDH1, INCENP, ING3, ING4, INIP, INO80D, INPP4A, INPP4B, INPP5A, INPP5B, INPP5E, INPP5F, INPP5J, INPP5K, INPPL1, INSIG1, INSR, INSYN1, INTS10, INTS14, INTS2, INTS3, INTS5, INTS7, INTS8, INTS9, INTU, INVS, IP6K3, IPO5, IPO9, IQCE, IQGAP1, IQSEC1, IRAK1BP1, IRAK2, IRAK3, IRAK4, IRF2, IRF2BP1, IRF2BPL, IRF6, IRF7, IRGQ, IRS1, IRX3, ISCA1, ISCA2, ISG20L2, ISLR, ISOC1, ISY1-RAB43, ITFG2, ITGA1, ITGA2, ITGA3, ITGA4, ITGA5, ITGA6, ITGA7, ITGA9, ITGB8, ITIH5, ITM2B, ITPK1, ITPKB, ITPR3, ITPRIP, IVNS1ABP, JADE2, JAGN1, JAK1, JAM2, JARID2, JAZF1, JCAD, JHY (PMID 29803840)
- JMJD1C, JMJD6, JMY, JPH1, JPH2, JPH3, JPT2, JRK, JUNB, KALRN, KANK1, KANK2, KANSL1, KANSL1L, KARS1, KAT14, KAT2A, KAT2B, KAT6B, KAT7, KATNB1, KBTBD12, KBTBD2, KBTBD6, KCNA4, KCNAB2, KCNB1, KCND3, KCNH7, KCNIP4, KCNJ3, KCNJ5, KCNK6, KCNMB1, KCNMB4, KCNN3, KCNQ3, KCTD1, KCTD15, KCTD16, KCTD17, KCTD21, KCTD3, KCTD6, KCTD7, KDELR3, KDM1B, KDM2A, KDM2B, KDM3A, KDM3B, KDM4B, KDM4C, KDM5C, KDM5D, KDM6A, KDM7A, KDR, KEL, KHDC4, KHSRP, KIAA0040, KIAA0319L, KIAA0586, KIAA0825, KIAA0930, KIAA1217, KIAA1328, KIAA1755, KIAA1958, KICS2, KIF11, KIF13B, KIF16B, KIF1A, KIF20A, KIF21A, KIF26A, KIF3C, KIF5A, KIFC2, KIRREL1, KIZ, KLC2, KLC4, KLF10, KLF11, KLF12, KLF13, KLF15, KLF4, KLF5, KLF8, KLF9, KLHL13, KLHL15, KLHL18, KLHL22, KLHL23, KLHL24, KLHL29, KLHL3, KLHL30, KLHL31, KLHL38, KLHL4, KLHL41, KLHL42, KLHL5, KLHL7, KMT2C, KMT5A, KMT5B, KNL1, KPNA3, KPNA4, KPNB1, KRAS, KRCC1, KREMEN1, KSR1, KY, KYAT3, L2HGDH, L3MBTL1, L3MBTL4, LACTB2, LAMA2, LAMB2, LAMP1, LAMP3, LAMTOR3, LAPTM4A, LAPTM5, LARGE1, LARP1, LARP4, LARP4B, LARP6, LARP7, LASP1, LATS1, LBH, LBR, LCMT2, LCORL, LDB2, LDHA, LDHD, LDLR (PMID 29803840)
- LDLRAD4, LDLRAP1, LDOC1, LEF1, LEMD2, LEMD3, LENG8, LEPR, LEPROT, LETM1, LETMD1, LGALS3BP, LGALS8, LGALSL, LGI2, LGR4, LHFPL6, LHPP, LIF, LIFR, LIG1, LIG3, LIG4, LILRB4, LIMA1, LIMCH1, LIMD2, LIMK1, LIMS3, LIMS4, LIN52, LIN54, LIN7A, LIN7C, LINC00339, LINC00622, LINC00641, LINC00662, LINC00667, LINC00869, LINC01089, LINC01119, LINC01128, LINC01278, LINC01503, LINC01719, LINC01844, LINC01963, LINC02035, LINC02210, LINC02693, LINGO1, LINS1, LIPE, LIX1, LIX1L, LLGL2, LLPH, LMAN2L, LMBR1, LMBRD1, LMF1, LMLN, LMO7, LMOD1, LMOD2, LMOD3, LNX1, LNX2, LONRF2, LOXL1, LOXL1-AS1, LPAR5, LPAR6, LPCAT2, LPCAT4, LPIN2, LPIN3, LPL, LPP, LRBA, LRCH1, LRCH2, LRFN4, LRIF1, LRIG3, LRP12, LRP3, LRP8, LRRC10, LRRC14B, LRRC15, LRRC20, LRRC23, LRRC28, LRRC3, LRRC37A, LRRC37A2, LRRC37B, LRRC39, LRRC40, LRRC4B, LRRC57, LRRC8B, LRRC8C, LRRC8D, LRRK2, LRRN3, LRRN4, LSAMP, LSM11, LSM12, LSM14A, LSM2, LSM7, LSS, LTBP2, LTBP3, LTBP4, LTV1, LUCAT1, LUM, LURAP1, LXN, LY96, LYN, LYPLA1, LYRM9, LYST, LZIC, LZTFL1, MAB21L2, MAD1L1, MAD2L2, MADD, MAEA, MAF, MAFG, MAGED4, MAGEE1, MAGI2, MAGI2-AS3, MAGI3, MAGOHB, MAGT1, MALSU1, MAMDC4, MAML2, MAML3, MAMLD1 (PMID 29803840)
- MAN1A1, MAN1C1, MAN2A1, MAN2B1, MANEA, MANSC1, MAOA, MAOB, MAP1A, MAP1B, MAP2, MAP2K1, MAP2K4P1, MAP2K7, MAP3K1, MAP3K10, MAP3K11, MAP3K5, MAP3K7, MAP3K8, MAP3K9, MAP4, MAP4K2, MAP4K3, MAP4K5, MAP6, MAPDA, MAPK10, MAPK14, MAPK3, MAPK7, MAPK8IP1, MAPK9, MAPKAPK5, MAPKBP1, MAPRE1, MAPRE3, MARCHF8, MARCKS, MARCKSL1, MARF1, MARK1, MARK3, MARS1, MAST3, MASTL, MAT2A, MATCAP1, MATCAP2, MAVS, MAX, MBD2, MBD4, MBD5, MBD6, MBIP, MBLAC2, MBNL2, MBNL3, MBOAT2, MBP, MBTD1, MBTPS2, MCAM, MCAT, MCC, MCCC1, MCCC2, MCF2L, MCF2L2, MCFD2, MCHR1, MCM2, MCM4, MCM5, MCM7, MCPH1, MCTS1, MDC1, MDFI, MDFIC, MDH1, SAXO6, ME1, ME2, MEAF6, MECOM, MECP2, MECR, MED1, MED12, MED13, MED14, MED15, MED17, MED19, MED20, MED21, MED22, MED23, MED24, MED25, MED31, MED7, MED8, MEF2C, MEF2D, MEG3, MEGF9, MEIS1, MEIS2, MEIS3, MELTF, MEOX1, MEPCE, MEPE, MERTK, MEST, MET, METAP1, METTL1, METTL13, METTL15, METTL16, METTL17, METTL21EP, METTL26, METTL3, METTL8, MEX3B, MEX3D, MFAP1, MFAP2, MFAP3, MFAP5, MFF, MFN1, MFN2, MFSD1, MFSD8, MGA, MGAT1, MGAT3, MGAT4A, MGAT5, MGLL, MGRN1, MICAL3, MICALL1, MICB (PMID 29803840)
- MICOS10, MICU1, MICU3, MID1, MIDEAS, MIDN, MIEN1, MIER3, MIGA2, MINDY2, MINK1, MINPP1, MIOS, MIR100HG, MIR1248, MIR133A1HG, MKNK1, MLIP, MLLT1, MLLT10, MLLT11, MLPH, MLST8, MLX, MLXIP, MMAA, MMACHC, MMD, MME, MMGT1, MMP1, MMP10, MMP12, MMP14, MMP23A, MMP23B, MMP24, MMP24OS, MMP3, MMP9, MMUT, MN1, MNT, MOB1B, MOB3A, MOB3C, MOB4, MOCS2, MOGS, MOK, MON1A, MORC2, MORC3, MOSMO, MOSPD2, MOXD1, MPDU1, MPHOSPH10, MPHOSPH9, MPP1, MPP2, MPPED2, MPST, MPV17, MPV17L2, MPZ, MPZL1, MR1, MRE11, MRGBP, MRGPRX2, MRI1, MROH7-TTC4, MRPL57, MRPS18B, MRPS26, MRPS27, MRPS33, MRS2, MRTFB, MSANTD2, MSC, MSC-AS1, MSH2, MSH3, MSI2, MSL1, MSL2, MSL3, MSMO1, MSN, MSRB2, MSS51, MSX1, MSX2, MT1E, MT2A, MTAP, MTCL1, MTCL2, MTERF1, MTERF4, MTFR1, MTFR1L, MTHFD1, MTHFD2L, MTIF3, MTMR11, MTMR12, MTMR2, MTMR3, MTNAP1, MTRF1, MTRF1L, MTRFR, MTRR, MTSS1, MTSS2, MTUS1, MVB12A, MVB12B, MVD, MVP, MX1, MX2, MXRA5, MXRA7, MYBBP1A, MYBL1, MYCT1, MYD88, MYEF2, MYH11, MYH14, MYH7B, MYLK, MYNN, MYO1C, MYO5B, MYO6, MYO9A, MYOCD, MYOF, MYOM1, MYOM3, MYOT, MYOZ2, MYPN, MYSM1, MZT2A (PMID 29803840)
- N4BP1, N4BP2, N4BP2L2, N4BP3, NAA15, NAA16, NAA35, NAA40, NAA60, NAA80, NABP1, NACAD, NACC1, NADK, NAGPA, NALF2, NAMPT, NAP1L3, NAPA, NAPG, NAPRT, NARF, NARS1, NAV3, NBEA, NBEAL2, NBL1, NBN, NBPF10, NBPF15, NBPF20, NBPF25P, NBPF9, NCAM1, NCAPD2, NCAPD3, NCAPH, NCDN, NCK2, NCKAP5, NCKAP5L, NCKIPSD, NCLN, NCOA1, NCOA2, NCOA5, NCOA7, NCOR1, NCR3LG1, NCS1, MT-ND4L, NDC1, NDE1, NDEL1, NDFIP2, NDRG2, NDRG3, NDRG4, NDUFA13, NDUFA3, NDUFA5, NDUFA6, NDUFAF4, NDUFB2, NDUFB4, NDUFB5, NDUFS4, NEB, NEBL, NECAB1, NECAB3, NECAP2, NECTIN1, NECTIN2, NECTIN3, NEDD1, NEDD4, NEDD9, NEGR1, NEK1, NEK3, NEK6, NELFB, NELFE, NELL2, NEMP1, NET1, NETO2, NEU3, NEXN, NF2, NFASC, NFATC1, NFE2L1, NFE2L2, NFE2L3, NFIA, NFIB, NFIC, NFIL3, NFIX, NFKBIB, NFKBIE, NFS1, NGF, NGFR, NHEJ1, NHERF1, NHERF2, NHLRC3, NHS, NHSL2, NIBAN1, NICN1, NID1, NID2, NIF3L1, NIFK, NIN, NINJ1, NIPA1, NIPAL2, NIPAL4, NIPSNAP1, NIPSNAP2, NIT1, NKAPD1, NKIRAS1, NKX2-5, NKX3-1, NLE1, NLGN1, NLGN4X, NLK, NLN, NLRC5, NMB, NME1, NME2, NME3, NME4, NMRK2, NMT1, NNT, NOC2L, NOC4L, NOCT, NOD1, NOL11, NOL3 (PMID 29803840)
- NOL4L, NOL8, NOLC1, NONO, NOP14, NOP14-AS1, NOP2, NOP53, NOS2, NOSIP, NOTCH2, NOTCH2NLA, NOTCH4, NOVA2, NPAS2, NPAT, NPC1, NPDC1, NPEPPS, NPHP3-ACAD11, NPIPA1, NPIPA7, NPIPA8, NPNT, NPR2, NPR3, NPRL2, NPTN, NPTN-IT1, NPY6RP, NR1D1, NR1H3, NR2C1, NR3C1, NR3C2, NR4A1, NR4A2, NR4A3, NRAV, NRBP2, NREP, NRG1, NRP1, NRP2, NRSN2, NRXN1, NSD2, NSDHL, NSL1, NSMAF, NSMCE2, NSMF, NSUN2, NSUN3, NSUN4, NSUN5, NSUN6, NT5C2, NT5C3B, NT5DC1, NT5DC2, NT5DC3, NT5E, NTMT1, NTN1, NTN4, NTPCR, NTRK2, NUCB1, NUCB2, NUCKS1, NUDCD1, NUDT16, NUDT17, NUDT19, NUDT4, NUDT5, NUFIP1, NUFIP2, NUMB, NUMBL, NUP133, NUP153, NUP155, NUP160, NUP188, NUP205, NUP214, NUP43, NUP50, NUP88, NUP93, NUP98, NUSAP1, NUTF2, NUTM2A-AS1, NVL, NXPE3, NYNRIN, OARD1, OAS1, OAS2, OAS3, OASL, OBI1, OBSCN, ODAM, ODF2, ODF2L, OGDHL, OGFOD1, OGFR, OGFRL1, OGN, OIP5-AS1, OLA1, OLFM1, OLFML1, OLFML3, OLR1, OMD, OPA3, OPCML, OPHN1, OPN3, ORAI2, ORC2, ORC3, ORMDL1, ORMDL2, OSBP, OSBP2, OSBPL10, OSBPL11, OSBPL1A, OSBPL3, OSBPL5, OSBPL6, OSER1, OSGIN2, OSMR, OSR1, OTUD5, OTUD7B, OVCA2, OXNAD1, P2RY6, P4HA3, P4HTM, PABIR1 (PMID 29803840)
- PACC1, PACS1, PACS2, PAEP, PAFAH1B2, PAICS, PAIP1, PAIP2B, PAK1, PAK2, PALB2, PALMD, PANK4, PANX1, PAPOLG, PAPPA, PAPPA2, PAPPA-AS1, PAQR3, PAQR4, PAQR5, PARD3, PARD3B, PARG, PARM1, PARP10, PARP12, PARP4, PARP6, PARP9, PARS2, PATL1, PATZ1, PAX8-AS1, PAXBP1, PAXIP1, PAXIP1-AS2, PBX1, PBX2, PBX3, PC, PCBD2, PCBP3, PCCB, PCDH1, PCDH12, PCDH17, PCDH18, PCDH20, PCDH8, PCDHB14, PCDHB15, PCDHB16, PCDHB2, PCDHB5, PCDHGA1, PCDHGA10, PCDHGA11, PCDHGA2, PCDHGA3, PCDHGA4, PCDHGA5, PCDHGA6, PCDHGA7, PCDHGA8, PCDHGA9, PCDHGB2, PCDHGB3, PCDHGB4, PCDHGB7, PCDHGC3, PCED1A, PCGF1, PCGF5, PCLO, PCMT1, PCNX2, PCNX3, PCNX4, PCSK1, PCSK6, PCTP, PCYOX1, PCYOX1L, PCYT1A, PCYT1B, PCYT2, PDCD1LG2, PDE10A, PDE1C, PDE3A, PDE4B, PDE4DIP, PDE5A, PDE6D, PDE7A, PDE7B, PDGFB, PDGFC, PDGFD, PDGFRA, PDGFRL, PDHA1, PDHX, PDIA4, PDK1, PDK3, PDLIM1, PDLIM4, PDLIM5, PDP2, PDPR, PDS5A, PDSS1, PDSS2, PDXDC1, PDYN, PDZD11, PDZD2, PDZD8, PEAK1, PEAR1, PEBP4, PECAM1, PEDS1-UBE2V1, PEF1, PEG3, PELI1, PELI2, PELI3, PELP1, PEMT, PER1, PER2, PER3, PES1, PEX10, PEX11B, PEX12, PEX14, PEX2, PEX26, PF4, PFAS, PFDN4, PFKFB4, PFKL, PGAM4, PGAM5, PGAP1 (PMID 29803840)
- PGAP2, PGAP4, PGBD5, PGGT1B, PGLS, PGM5, PGP, PGR, PGRMC1, PGRMC2, PGS1, PHACTR1, PHAF1, PHC3, PHF11, PHF12, PHF2, PHF21A, PHF3, PHF8, PHGDH, PHIP, PHKA2, PHKB, PHLDA1, PHLDA2, PHLPP1, PHOX2A, PHTF2, PHYH, PHYKPL, PI15, PI16, PI3, PI4KAP1, PI4KB, PIAS2, PIAS3, PIAS4, PICALM, PICK1, PID1, PIERCE1, PIEZO2, PIGA, PIGB, PIGC, PIGH, PIGK, PIGM, PIGO, PIGP, PIGQ, PIGU, PIGX, PIH1D1, PIK3C2B, PIK3CA, PIK3CB, PIK3R1, PIK3R3, PIK3R4, PIM2, PIM3, PIP4K2A, PIP4K2B, PIP4P1, PIP4P2, PIP5K1A, PIP5K1B, PISD, PITPNA, PITPNB, PITPNC1, PITPNM1, PITPNM2, PITRM1, PJA1, PKD1L1, PKD2, PKDCC, PKIA, PKIB, PKIG, PKM, PKNOX2, PKP2, PKP4, PLA2G4A, PLA2G4C, PLA2G5, PLA2R1, PLAA, PLAAT4, PLAC9, PLAG1, PLAUR, PLCB1, PLCB2, PLCB3, PLCB4, PLCD1, PLCE1, PLCXD1, PLD1, PLEC, PLEKHA2, PLEKHA4, PLEKHA5, PLEKHA8, PLEKHB2, PLEKHF1, PLEKHG3, PLEKHG5, PLEKHH2, PLEKHJ1, PLEKHM3, PLIN2, PLIN4, PLN, PLOD2, PLOD3, PLP2, PLPP3, PLPP4, PLPP5, PLPPR2, PLPPR4, PLS1, PLSCR1, PLXDC2, PLXNA1, PLXNA3, PLXNA4, PLXND1, PM20D2, PMEPA1, PML, PMM2, PMP22, PMPCA, PMPCB, PMS2CL, PMS2P3, PNLIP, PNMA2, PNMA8A, PNP, PNPLA6, PNRC1 (PMID 29803840)
- PODXL, POF1B, POFUT2, POFUT3, POFUT4, POGLUT1, POGZ, POLA2, POLD1, POLD3, POLE, POLE3, POLI, POLK, POLL, POLM, POLR1A, POLR1B, POLR1E, POLR1F, POLR1HASP, POLR2G, POLR2I, POLR2K, POLR3H, POM121, POMZP3, PON2, POPDC1, POPDC3, POR, PORCN, POT1, POTEF, POTEJ, POU2F2, PPA2, PPARA, PPARG, PPARGC1A, PPDPF, PPFIA1, PPFIBP1, PPFIBP2, PPIH, PPIL3, PPIP5K1, PPM1H, PPM1K, PPP1R10, PPP1R11, PPP1R12B, PPP1R12C, PPP1R13B, PPP1R13L, PPP1R16A, PPP1R1C, PPP1R3D, PPP1R3E, PPP1R7, PPP1R9A, PPP2R2A, PPP2R2B, PPP2R3A, PPP2R3C, PPP2R5A, PPP2R5B, PPP2R5C, PPP2R5D, PPP2R5E, PPP3CA, PPP3CB, PPP3CC, PPP3R1, PPP4R2, PPP4R3A, PPP6R3, PPT1, PPTC7, PRADC1, PRAG1, PRC1, PRCC, PRCP, PRDM11, PRDM15, PRDM2, PRDM4, PRDM8, PRELID3B, PRELP, PREX1, PREX2, PRG4, PRICKLE1, PRIMA1, PRKAA1, PRKAA2, PRKACB, PRKAG1, PRKAR1B, PRKCE, PRKCH, PRKCZ, PRKD1, PRKD3, PRKG1, PRKN, PRKRA, PRKRIP1, PRKX, PRMT1, PRMT3, PRMT5, PRMT7, PROB1, PRORP, PROSER1, PRPF19, PRPF4, PRPF40A, PRPS1, PRR11, PRR14, PRR14L, PRR16, PRR3, PRRC2C, PRRG1, PRRX1, PRTFDC1, PRTG, PRUNE1, PRXL2B, PSAT1, PSD4, PSEN2, PSIP1, PSMD5, PSMD9, PSME1, PSME2, PSME3IP1, PSMG3-AS1, PSPC1, PTBP2, PTBP3, PTCD2, PTCD3, PTENP1 (PMID 29803840)
- PTER, PTGDS, PTGER4, PTGES, PTGES3L, PTGFRN, PTGR2, PTGR3, PTGS1, PTK2B, PTMS, PTN, PTP4A2, PTPDC1, PTPN12, PTPN14, PTPN18, PTPN2, PTPN21, PTPN23, PTPN3, PTPN4, PTPN9, PTPRD, PTPRF, PTPRG, PTPRJ, PTPRM, PTPRN, PTPRS, PTRH2, PTX3, PUM2, PUM3, PURA, PUS10, PUS7L, PVR, PWAR6, PWWP2A, PWWP2B, PWWP3B, PXDN, PXDNL, PXK, PXYLP1, PYM1, PYROXD2, QKI, QPCT, QPCTL, QSER1, QSOX2, QTMAN, QTRT2, R3HCC1, R3HDM1, R3HDM2, R3HDM4, RAB10, RAB11B, RAB11FIP1, RAB11FIP2, RAB15, RAB18, RAB1B, RAB22A, RAB23, RAB27B, RAB29, RAB2B, RAB30, RAB32, RAB35, RAB3D, RAB3GAP2, RAB40B, RAB4B, RAB6A, RAB6B, RAB6D, RAB7A, RAB8A, RAB8B, RABGAP1L, RABIF, RABL3, RABL6, RAC1, RAC2, RAC3, RACGAP1, RAD1, RAD23B, RAD54B, RADIL, RAI1, RAI14, RAI2, RALB, RALGAPA2, RALGDS, RAMP2, RAN, RANBP1, RANGAP1, RAP1B, RAP1GAP2, RAP2A, RAPGEF1, RAPGEF4, RAPGEF6, RARA, RARG, RASA2, RASA4B, RASAL2, RASGRF2, RASGRP2, RASGRP3, RASL10B, RASSF1, RASSF5, RAVER2, RBBP5, RBBP6, RBFOX1, RBM12, RBM17, RBM18, RBM20, RBM26, RBM33, RBM43, RBM7, RBMS1, RBMS2, RBMS3, RBMX2, RBMXL1, RBPMS2, RBX1, RC3H1, RCAN2, RCC1, RCCD1, RCL1, RCOR1, RCSD1, RDH10 (PMID 29803840)
- RDH11, RECQL5, REEP1, REEP6, REG3A, RELA, RELN, RELT, REPIN1, REPS1, RER1, RETREG1, REXO1, RFC1, RFC3, RFC5, RFFL, RFK, RFLNA, RFLNB, RFNG, RFTN2, RFWD3, RFX5, RFXANK, RGMB, RGP1, RGPD8, RGS11, RGS19, RGS4, RGS5, RGS6, RHAG, RHBDF1, RHBDF2, RHCG, RHNO1, RHOA, RHOB, RHOBTB2, RHOG, RHOT1, RHOU, RHPN2, RIC3, RIGI, RIMBP3, RIMBP3B, RIMBP3C, RIMKLA, RIMOC1, RIMS3, RING1, RIOX1, RIPK2, RIPOR1, RLF, RMC1, RMP64, RNASE1, RND2, RNF103, RNF111, RNF115, RNF122, RNF123, RNF13, RNF135, RNF139, RNF141, RNF144A, RNF144B, RNF145, RNF146, RNF152, RNF166, RNF168, RNF169, RNF180, RNF185, RNF2, RNF207, RNF214, RNF216, RNF216P1, RNF220, RNF24, RNF25, RNF31, RNF38, RNF4, RNF41, RNF44, RNF5, RNPC3, RNPS1, RNY1, ROBO1, ROCK1, ROGDI, ROR1, ROR2, RORA, RPE, RPGRIP1L, RPL17, RPN1, RPP25, RPP30, RPRD1A, RPRD2, RPS6KA3, RPS6KA4, RPS6KA5, RPS6KB1, RPS6KC1, RPS6KL1, RPUSD1, RPUSD4, RRAGD, RRM1, RRM2, RRP15, RRP1B, RRP7A, RRP9, RSAD2, RSBN1, RSL1D1, RSPH3, RSPRY1, RTCA, RTL10, RTL8A, RTL8C, RTN3, RTN4, RTN4RL1, RTRAF, RTTN, RUBCN, RUFY1, RUFY2, RUFY3, RUNDC1, RUNX1, RUNX1T1, RUSF1, RWDD2B (PMID 29803840)
- RXRA, RYBP, RYR3, S100A1, S100A10, S100A11, S100A16, S100PBP, S1PR3, SAE1, SALL2, SAMD10, SAMD12, SAMD4A, SAMD4B, SAMD8, SAMD9, SAMD9L, SAMHD1, SAP30BP, SAT1, SATB1, SAYSD1, SBF2, SCAF1, SCAF4, SCAI, SCAMP2, SCAP, SCAPER, SCARA5, SCFD2, SCG2, SCML1, SCN1B, SCN3B, SCN7A, SCN9A, SCNM1, SCP2, SCRN2, SCRN3, SCYL1, SDHAF3, SDHD, SEC14L1, SEC23B, SEC23IP, SEC24C, SEC24D, SEC31A, SEC31B, SEC61A1, SEC61A2, SEC63, SECISBP2L, SEL1L, SEL1L3, SELE, SELENBP1, SELENOM, SEMA3A, SEMA4B, SEMA4C, SEMA4D, SEMA6A, SEMA6C, SEMA6D, SEMA7A, SENP1, SENP3, SENP5, SENP7, SENP8, SEPHS1, SEPTIN11, SEPTIN6, SERINC3, SERP1, SERPINA9, SERPINB2, SERPINB4, SERPINB6, SERPINB7, SERPINB8, SERPIND1, SERPINE2, SERPINF1, SERPING1, SERTAD2, SERTM2, SESN3, SETBP1, SETD2, SETD3, SETD5, SETDB1, SETDB2, SETMAR, SEZ6L, SEZ6L2, SF3A3, SFMBT2, SFRP1, SFRP2, SFRP4, SFRP5, SFSWAP, SFXN2, SFXN3, SFXN4, SGCD, SGCE, SGCG, SGIP1, SGMS1, SGO2, SGPP1, SGPP2, SGSH, SGSM2, SGTA, SH2B3, SH2D3C, SH3BGR, SH3BP2, SH3D19, SH3GL2, SH3PXD2B, SH3RF1, SH3RF2, SH3RF3, SH3YL1, SHANK3, SHC1, SHC3, SHF, SHFL, SHISA2, SHISA4, SHISAL1, SHKBP1, SHLD2, SHOC2, SHQ1, SHROOM4, SHTN1, SIAH2, SIK2, SIKE1 (PMID 29803840)
- SIMC1, SIN3A, SINHCAF, SIPA1, SIPA1L3, SIRPB1, SIRT1, SIRT3, SIX4, SIX5, SKA2, SKAP2, SKI, SLAIN1, SLBP, SLC10A3, SLC10A7, SLC12A2-DT, SLC12A6, SLC12A8, SLC15A3, SLC16A12, SLC16A2, SLC16A4, SLC16A6, SLC16A7, SLC19A1, SLC1A2, SLC1A3, SLC1A5, SLC20A1, SLC22A15, SLC22A4, SLC22A5, SLC23A2, SLC24A1, SLC24A5, SLC25A12, SLC25A14, SLC25A22, SLC25A23, SLC25A32, SLC25A40, SLC25A42, SLC25A43, SLC25A44, SLC25A51, SLC26A11, SLC26A6, SLC26A9, SLC27A1, SLC27A3, SLC29A2, SLC2A10, SLC2A12, SLC2A3, SLC2A4, SLC2A4RG, SLC2A6, SLC30A2, SLC30A4, SLC30A5, SLC30A7, SLC35A2, SLC35A5, SLC35B1, SLC35C1, SLC35E3, SLC35E4, SLC35F1, SLC35F2, SLC37A3, SLC38A3, SLC38A7, SLC38A8, SLC38A9, SLC39A6, SLC39A8, SLC39A9, SLC41A1, SLC41A2, SLC43A1, SLC43A2, SLC43A3, SLC44A1, SLC46A1, SLC46A3, SLC49A4, SLC4A2, SLC4A4, SLC4A8, SLC50A1, SLC5A1, SLC5A3, SLC66A1, SLC6A1, SLC6A14, SLC6A17, SLC6A9, SLC7A1, SLC7A11, SLC7A5, SLC7A6OS, SLC9A1, SLC9A6, SLC9A8, SLC9A9, SLC9B2, SLCO3A1, SLFN11, SLFN5, SLIT2, SLIT3, SLMAP, SLPI, SLX1A-SULT1A3, SLX1B-SULT1A4, SLX4, SMAD1, SMAD3, SMAD4, SMAD9, SMAP1, SMARCA2, SMARCA5, SMARCC2, SMARCD1, SMARCD2, SMARCE1, SMC2, SMC4, SMCO1, SMCR8, SMG1P1, SMG1P3, SMG1P5, SMG1P6, SMG6, SMG7, SMG9, SMIM10L1, SMIM10L2B, SMIM14, SMIM30, SMIM8, SMNDC1, SMO, SMOC2, SMOX, SMPD4 (PMID 29803840)

Compound: Doxorubicin (MeSH D004317)
